RNF122: innate immunity interactions
Curated in InnateDB. Organism: Homo sapiens.

RNF122 interacts with ELAVL1 (physical association; RNF122 rna). anti bait coimmunoprecipitation, epithelial cell, cervical cancer cell line, PMID 19322201